GH2 (growth hormone 2)
Signalling relations curated in SPIKE. Organism: Homo sapiens.

- Member of: Growth factors/hotmones (family)